Wnt signaling in kidney disease
Organism: Mus musculus. WikiPathways WP3857.
Classified as: Wnt signaling, the planar cell polarity pathway; Wnt signaling pathway; disease pathway; kidney disease

This pathway is modeled after Figure 5 of the article "Glomerulocystic kidney disease" (Bissler, et al. 2010). The gene product Wnt signals two different paths titled canonical and non-canonical. The non-canonical path is mediated by the membrane bound protein Disheveled (Dvl) which then controls the planar cell Polarity. The canonical path on the other hand is mediated by the cytoplasmic protein Disheveled (Dvl) and then is effected through b-catenin transcription. The complex of Nphp2 and Nphp3 seem to help facilitate the process by controlling the Wnt signaling.  Bergmann, et al. (2008) showed that Nphp3 deficiency in Xenopus resulted to planar cell polarity defects.

Steps of the pathway:
- (Wnt1, Wnt10a, Wnt10b, Wnt7a, Wnt16, Wnt6, Wnt5a, Wnt2b, Wnt11, Wnt4, Wnt3a, Wnt5b, Wnt9b, Wnt2, Wnt3, Wnt7b) leads to (Lrp5, Lrp6 (Lrp4), Fzd1, Fzd8, Fzd4, Fzd2, Fzd7, Fzd9, Fzd5, Fzd6, Fzd3)
- (Wnt1, Wnt10a, Wnt10b, Wnt7a, Wnt16, Wnt6, Wnt5a, Wnt2b, Wnt11, Wnt4, Wnt3a, Wnt5b, Wnt9b, Wnt2, Wnt3, Wnt7b) leads to (Fzd1, Fzd8, Fzd4, Fzd2, Fzd7, Fzd9, Fzd5, Fzd6, Fzd3)
- (Lrp5, Lrp6 (Lrp4), Fzd1, Fzd8, Fzd4, Fzd2, Fzd7, Fzd9, Fzd5, Fzd6, Fzd3) leads to (Dvl2, Dvl3, Dvl1)
- (Dvl2, Dvl3, Dvl1) leads to Beta-catenin (Ctnnb1)
- Beta-catenin (Ctnnb1) leads to Transcription [nucleus]
- (Fzd1, Fzd8, Fzd4, Fzd2, Fzd7, Fzd9, Fzd5, Fzd6, Fzd3) leads to (Dvl2, Dvl3, Dvl1)
- (Dvl2, Dvl3, Dvl1) leads to Calcium
- (Dvl2, Dvl3, Dvl1) leads to (Mapk9, Mapk10, Mapk8)
- (Dvl2, Dvl3, Dvl1) leads to Rhoa
- Calcium leads to Cytoskeleton / planar cell polarity
- (Mapk9, Mapk10, Mapk8) leads to Cytoskeleton / planar cell polarity
- Rhoa leads to Cytoskeleton / planar cell polarity
- Nphp3 (Nlrp3):Nphp2 (Invs) complex inhibits Dvl2
- Nphp3 (Nlrp3):Nphp2 (Invs) complex inhibits (Dvl2, Dvl3, Dvl1) (dashed line; Proposed Inhibition)
- Gsk3B:Axin (Axin1):Kitl:CsnK1a1:APC:Btrc complex inhibits Beta-catenin (Ctnnb1)

Gene products (43): Nlrp3, Rhoa, Ctnnb1, Invs, Lrp5, Lrp4, Wnt1, Wnt10a, Wnt10b, Wnt7a, Wnt16, Wnt6, Wnt5a, Wnt2b, Wnt11, Wnt4, Wnt3a, Wnt5b, Wnt9b, Wnt2, Wnt3, Wnt7b, Fzd1, Fzd8, Fzd4, Fzd2, Fzd7, Fzd9, Fzd5, Fzd6, Fzd3, Dvl2, Dvl3, Dvl1, Mapk9, Mapk10, Mapk8, Gsk3b, Axin1, Kitl, Csnk1a1, Apc, Btrc

Small molecules: Calcium (HMDB0000464)

Diagram labels: Canonical; Non-canonical; Cytoplasmic disheveled; Membrane-bound disheveled
References:
- Stamos JL et al. (2013) The β-catenin destruction complex. Cold Spring Harb Perspect Biol. PMID 23169527
- Bissler JJ et al. (2010) Glomerulocystic kidney disease. Pediatr Nephrol. PMID 20091054
- Bergmann C et al. (2008) Loss of nephrocystin-3 function can cause embryonic lethality, Meckel-Gruber-like syndrome, situs inversus, and renal-hepatic-pancreatic dysplasia. Am J Hum Genet. PMID 18371931